Organism: Homo sapiens

Regulation collected from pathway and interaction resources:
- GSK3B (Glycogen synthase kinase-3 beta) inhibits [this gene product] [KEGG, PhosphoSite, iPTMnet; PMID 20534517]
- PRKAA1 (5'-AMP-activated protein kinase catalytic subunit alpha-1) activates [this gene product] [HPRD, PhosphoSite, SIGNOR, iPTMnet, phosphoELM; PMID 21725060]
- PRKAA1+PRKAA2+PRKAB1+PRKAB2+PRKAG1+PRKAG2+PRKAG3 complex activates [this gene product] [SIGNOR; PMID 21725060]
- PRKAG2 (5'-AMP-activated protein kinase subunit gamma-2) acts on [this gene product] [SIGNOR; PMID 21725060]
- Signalling regulators without a cited paper, each inhibits [this gene product]: CSNK2A1, MAPK8, NEFH, NEFL, NEFM, PDCD1, SNCA, SPATA2 [KEGG]
- STAT6 (Signal transducer and activator of transcription 6) regulates transcription of [this gene product] [PAZAR; PMID 21828071]
- Phosphorylation at Ser545 by PRKAA1 [PhosphoSite]
- Phosphorylation at Ser582 by PRKAG2 [HPRD, PhosphoSite, SIGNOR, phosphoELM; PMID 21725060]; PRKAG1 [HPRD, PhosphoSite, SIGNOR, phosphoELM; PMID 21725060]; PRKAG3 [HPRD, PhosphoSite, SIGNOR, phosphoELM; PMID 21725060]; PRKAA1 [HPRD, PhosphoSite, SIGNOR, phosphoELM; PMID 21725060]; PRKAB1 [HPRD, PhosphoSite, SIGNOR, phosphoELM; PMID 21725060]; PRKAB2 [HPRD, PhosphoSite, SIGNOR, phosphoELM; PMID 21725060]; PRKAA2 [HPRD, PhosphoSite, SIGNOR, phosphoELM; PMID 21725060]
- Phosphorylation at Ser608 by GSK3B [PhosphoSite]
- Binding partners, no direction known: APP [HINT, InnateDB; PMID 21244100, 21832049]; COIL [HPRD, SPIKE; PMID 16713569, 17145710]; KLC1 [HINT, HPRD; PMID 26496610, 33961781, 35271311, 17332754]; S100A8 [HPRD, SPIKE; PMID 16169070, 17145710]; SFN [IntAct, SPIKE; PMID 15778465, 36931259]; YWHAE [HINT, IntAct; PMID 35271311, 36931259]; YWHAG [DOMINO, HINT, HPRD, IntAct, SPIKE; PMID 15324660, 17353931, 33961781, 35271311, 36931259, 17145710]; YWHAQ [DOMINO, HINT, HPRD, IntAct, SPIKE; PMID 15324660, 17353931, 33961781, 35271311, 36931259, 17145710]; YWHAZ [DOMINO, HINT, HPRD, IntAct, SPIKE; PMID 15324660, 15161933, 33961781, 35271311, 36931259]

Intercellular roles and location: intracellular

Target: KLC2
Identifier: Q9H0B6
Protein name: Kinesin light chain 2